MNXR178797: TRANS-RXNAVI-26433.ce.brachyexp.ERYTHROSE_ERYTHROSE

Reaction: D-erythrose [side 1] = D-erythrose [side 2]
Mass and charge balanced. Transport between compartments.

The same reaction in each source database:
- ModelSEED rxn29466 (TRANS-RXNAVI-26433.ce.brachyexp.ERYTHROSE_ERYTHROSE): D-Erythrose [outside] = D-Erythrose [inside]
